NOP2 (SGD:S000005005)
Organism: Saccharomyces cerevisiae S288C
Type: Gene Ontology causal activity model

Annotated activities:
- NOP2 acts in rRNA base methylation [genetic interaction: PMID 23913415]
- NOP2 acts in assembly of large subunit precursor of preribosome [mutant phenotype: PMID 22735702]
- NOP2 acts in maturation of LSU-rRNA from tricistronic rRNA transcript (SSU-rRNA, 5.8S rRNA, LSU-rRNA) [mutant phenotype: PMID 8972218]
- NOP2 acts in ribosomal large subunit biogenesis [mutant phenotype: PMID 8972218]
- NOP2 has rRNA (cytosine-C5-)-methyltransferase activity [direct assay: PMID 23913415]
Other statements:
- NOP2 (located in nucleolus) [direct assay: PMID 26196125]
- NOP2 (located in nucleus) [high throughput direct assay: PMID 14562095]
- NOP2 (part of preribosome, large subunit precursor) [high throughput direct assay: PMID 17443350]
- rRNA (cytosine-C5-)-methyltransferase activity